62 reactions in ModelSEED biochemistry, ordered through shared intermediates.

1. rxn00498 | farnesyl-diphosphate:farnesyl-diphosphate farnesyltransferase | 2 Farnesyldiphosphate => PPi + Presqualene diphosphate | EC 2.5.1.-, 2.5.1.103, 2.5.1.21, 2.5.1.96
2. rxn02062 | presqualene-diphosphate diphosphate-lyase (reducing, squalene-forming) | NADPH + H+ + Presqualene diphosphate => NADP + PPi + Supraene | EC 1.3.1.96, 2.5.1.21
3. rxn02063 | squalene,NADPH:oxygen oxidoreductase (2,3-epoxidizing) | NADPH + O2 + H+ + Supraene => H2O + NADP + Squalene 2,3-oxide | EC 1.14.13.132, 1.14.99.7
4. rxn02290 | (S)-2,3-Epoxysqualene mutase (cyclizing, lanosterol-forming) | Squalene 2,3-oxide => Lanosterol | EC 5.4.99.7
5. rxn02618 | lanosterol delta24-reductase | NADPH + H+ + Lanosterol => NADP + 24,25-Dihydrolanosterol | EC 1.3.1.72; dG'0 -14.7 +/- 0.5 kcal/mol (eQuilibrator)
6. rxn01063 | cholesterol:NADP+ Delta24-oxidoreductase | NADPH + H+ + Desmosterol => NADP + Cholesterol | EC 1.3.1.72; dG'0 -14.7 +/- 0.5 kcal/mol (eQuilibrator)
7. rxn01058 | Cholesterol:NAD+ delta7-oxidoreductase | NAD + Cholesterol <=> NADH + H+ + Provitamin D3 | EC 1.3.1.21
8. rxn11981 | R03311 | Provitamin D3 + hn <=> Vitamin D3
9. rxn39409 | calciol,NADPH:oxygen oxidoreductase (25-hydroxylating) | NADPH + O2 + H+ + Vitamin D3 => H2O + NADP + Calcidiol | EC 1.14.13.159
10. rxn02578 | calcidiol,NADPH:oxygen oxidoreductase (1-hydroxylating) | NADPH + O2 + H+ + Calcidiol => H2O + NADP + Calcitriol | EC 1.14.13.13
11. rxn16357 | calcitriol,NADPH:oxygen oxidoreductase (24-hydroxylating) | NADPH + O2 + H+ + Calcitriol => H2O + NADP + Calcitetrol | EC 1.14.13.126
12. rxn03063 | S-Adenosyl-L-methionine:zymosterol C-methyltransferase | S-Adenosyl-homocysteine + H+ + Fecosterol => S-Adenosyl-L-methionine + Zymosterol | EC 2.1.1.41
13. rxn03007 | R07498 | NADPH + H+ + Zymosterol => NADP + Zymostenol | EC 1.3.1.72
14. rxn02407 | 5alpha-Cholest-7-en-3beta-ol delta7-delta8-isomerase | Lathosterol <=> Zymostenol | EC 5.3.3.5; dG'0 -1.6 +/- 2.1 kcal/mol (dGPredictor)
15. rxn03911 | 4,4-dimethyl-5a-cholesta-8,24-dien-3b-ol:NADP+ D14-oxidoreductase | NADP + 14-Demethyllanosterol <=> NADPH + H+ + 4,4-Dimethyl-5alpha-cholesta-8,14,24-trien-3beta-ol | EC 1.3.1.70
16. rxn03913 | ergosterol:NADP+ Delta24(24(1))-oxidoreductase | NADPH + H+ + 5,7,22,24(28)-Ergostatetraenol => NADP + Ergosterol | EC 1.3.1.71; dG'0 -15.4 +/- 0.4 kcal/mol (eQuilibrator)
17. rxn11990 | R03677 | Ergosterol + hn <=> Vitamin D2
18. rxn07312 | R07481 | S-Adenosyl-homocysteine + H+ + 24-Methylenecycloartanol => S-Adenosyl-L-methionine + Cycloartenol | EC 2.1.1.41
19. rxn07313 | R07482 | 24-Methylenecycloartanol <=> Cycloeucalenol | EC 1.14.13.72
20. rxn02677 | Cycloeucalenol lyase (cyclopropane-decyclizing) | Cycloeucalenol <=> Obtusifoliol | EC 5.5.1.9
21. rxn03996 | sterol,NADPH:oxygen oxidoreductase (14-methyl cleaving) | 3 NADPH + 3 O2 + 2 H+ + Obtusifoliol => 4 H2O + 3 NADP + Formate + delta8,14 -Sterol | EC 1.14.13.70
22. rxn07314 | R07483 | NADPH + H+ + delta8,14 -Sterol <=> NADP + 4alpha-Methylfecosterol | EC 1.3.1.70
23. rxn07315 | R07484 | 4alpha-Methylfecosterol <=> 24-Methylene lophenol | EC 5.3.3.5
24. rxn04028 | S-adenosyl-L-methionine:24-methylenelophenol C-methyltransferase | S-Adenosyl-L-methionine + 24-Methylene lophenol <=> S-Adenosyl-homocysteine + H+ + 24-Ethylidene lophenol | EC 2.1.1.143
25. rxn07316 | R07485 | 24-Ethylidene lophenol <=> delta7-Avenasterol | EC 1.14.13.72
26. rxn07317 | R07486 | delta7-Avenasterol => 2 H+ + 5-Dehydroavenasterol | EC 1.14.21.6
27. rxn07318 | R07487 | 2 H+ + 5-Dehydroavenasterol <=> Isofucosterol | EC 1.3.1.21
28. rxn07319 | R07488 | NADPH + H+ + Isofucosterol <=> NADP + Sitosterol | EC 1.3.1.72
29. rxn07320 | R07489 | Sitosterol <=> 2 H+ + Stigmasterol | dG'0 2.0 +/- 0.5 kcal/mol (eQuilibrator)
30. rxn07323 | R07492 | 24-Methylenecholesterol => 2 H+ + 5-Dehydroepisterol | EC 1.3.1.21
31. rxn15679 | 5alpha-cholest-7-en-3beta-ol, NAD(P)H:oxygen 5-oxidoreductase | NADP + Episterol <=> NADPH + H+ + 5-Dehydroepisterol | EC 1.14.21.6
32. rxn07324 | R07493 | NADPH + H+ + 24-Methylenecholesterol => NADP + Campesterol | EC 1.3.1.72; dG'0 -15.4 +/- 0.4 kcal/mol (eQuilibrator)
33. rxn07328 | R07497 | Fecosterol <=> Episterol | dG'0 1.6 +/- 2.1 kcal/mol (dGPredictor)
34. rxn07322 | R07491 | Episterol => 2 H+ + 5-Dehydroepisterol | EC 1.14.21.6, 1.3.3.-
35. rxn07337 | R07506 | NADPH + H+ + 5,7,22,24(28)-Ergostatetraenol => NADP + 5,7,24(28)-Ergostatrienol | dG'0 -15.5 +/- 0.4 kcal/mol (eQuilibrator)
36. rxn07336 | 5alpha-cholest-7-en-3beta-ol, NAD(P)H:oxygen 5-oxidoreductase | NADP + Episterol <=> NADPH + H+ + 5,7,24(28)-Ergostatrienol | EC 1.14.21.6
37. rxn11681 | R07499 | NADPH + H+ + 14-Demethyllanosterol => NADP + 4,4-Dimethyl-5alpha-cholesta-8-en-3beta-ol | EC 1.3.1.72; dG'0 -14.7 +/- 0.5 kcal/mol (eQuilibrator)
38. rxn11683 | R07509 | 3 NADPH + 3 O2 + 2 H+ + 14-Demethyllanosterol => 4 H2O + 3 NADP + 4alpha-Methylzymosterol-4-carboxylate | EC 1.14.13.72
39. rxn07325 | R07494 | NADP + 4alpha-Methylzymosterol-4-carboxylate <=> NADPH + CO2 + 3-Keto-4-methylzymosterol | EC 1.1.1.170
40. rxn14019 | 4alpha-methylzymosterol:NADP+ 3-oxidoreductase | NADPH + H+ + 3-Keto-4-methylzymosterol <=> NADP + 4-methylzymosterol | EC 1.1.1.270; dG'0 -2.2 +/- 0.4 kcal/mol (eQuilibrator)
41. rxn07327 | R07496 | 4-methylzymosterol <=> Zymosterol
42. rxn03281 | delta8,24-Cholestadien-3beta-ol delta7-delta8-isomerase | Zymosterol <=> 5alpha-Cholesta-7,24-dien-3beta-ol | EC 5.3.3.5; dG'0 1.6 +/- 0.0 kcal/mol (openTECR)
43. rxn03973 | lanosterol D24-reductase | NADPH + H+ + 5alpha-Cholesta-7,24-dien-3beta-ol => NADP + Lathosterol | EC 1.3.1.72
44. rxn02371 | 5alpha-cholest-7-en-3beta-ol, NADH:oxygen 5-oxidoreductase | NADH + O2 + H+ + Lathosterol => 2 H2O + NAD + Provitamin D3 | EC 1.14.21.6
45. rxn01062 | Cholesterol:NADP+ delta7-oxidoreductase | NADP + Cholesterol <=> NADPH + H+ + Provitamin D3 | EC 1.3.1.21
46. rxn15680 | R07506 | NADPH + H+ + 5,7,22,24(28)-Ergostatetraenol => NADP + 5-Dehydroepisterol | dG'0 -15.5 +/- 0.4 kcal/mol (eQuilibrator)
47. rxn32309 | - | NADPH + H+ + delta5-Avenasterol => NADP + Sitosterol | EC 1.3.1.72; dG'0 -14.7 +/- 0.5 kcal/mol (eQuilibrator)
48. rxn39813 | unnamed reaction | delta5-Avenasterol => 2 H+ + 5-Dehydroavenasterol
49. rxn01066 | cholesterol ester acylhydrolase | H2O + Cholesterol ester <=> Carboxylic acid + Cholesterol | EC 3.1.1.13
50. rxn06002 | Acyl-CoA:cholesterol O-acyltransferase | Cholesterol + Acyl-CoA <=> CoA + Cholesterol ester | EC 2.3.1.26
51. rxn39298 | cholesterol ester acylhydrolase | H2O + Cholesterol ester <=> Cholesterol + Fatty acid
52. rxn06221 | 1,2-Diacyl-sn-glycerol:sterol O-acyltransferase | Cholesterol + 1,2-Diacyl-sn-glycerol <=> Glyceride + Cholesterol ester | EC 2.3.1.73
53. rxn02291 | (S)-2,3-Epoxysqualene mutase (cyclizing, cycloartenol-forming) | Squalene 2,3-oxide <=> Cycloartenol | EC 5.4.99.8
54. rxn03912 | Lanosterol,NADPH:oxygen oxidoreductase (14-methyl cleaving) | 3 NADPH + 3 O2 + 2 H+ + Lanosterol => 4 H2O + 3 NADP + Formate + 4,4-Dimethyl-5alpha-cholesta-8,14,24-trien-3beta-ol | EC 1.14.13.70
55. rxn04993 | 5alpha-cholest-7-en-3beta-ol, NADPH:oxygen 5-oxidoreductase | NADPH + O2 + H+ + Lathosterol => 2 H2O + NADP + Provitamin D3 | EC 1.14.21.6
56. rxn06424 | R03611 | H2O + Calcidiol + Oxidizedferredoxin <=> O2 + 2 H+ + Vitamin D3 + Reducedferredoxin | EC 1.14.13.-
57. rxn06464 | R03724 | Desmosterol + A <=> 7-Dehydrodesmosterol + AH2
58. rxn06762 | R04667 | 7-Dehydrodesmosterol + AH2 <=> 5alpha-Cholesta-7,24-dien-3beta-ol + A
59. rxn07321 | R07490 | 24-Methylene lophenol <=> Episterol | EC 1.14.13.72
60. rxn11682 | R07507 | NADPH + H+ + 7-Dehydrodesmosterol => NADP + Provitamin D3 | EC 1.3.1.72; dG'0 -14.7 +/- 0.5 kcal/mol (eQuilibrator)
61. rxn16358 | calcidiol,NADPH:oxygen oxidoreductase (24-hydroxylating) | NADPH + O2 + H+ + Calcidiol => H2O + NADP + Secalciferol | EC 1.14.13.126
62. rxn39356 | 1,2-Diacyl-sn-glycerol:sterol O-acyltransferase | Cholesterol + 1,2-Diacyl-sn-glycerol <=> Glyceride + Cholesterol ester

Name of this KEGG pathway: Steroid biosynthesis